hsa-miR-632
Homo sapiens, DIANA-TarBase

Experimentally supported targets (49):
ABL2, AFF4, ATP2A2, BLOC1S5-TXNDC5, CALM3, CCT6A, CEMIP, CLTC, CPPED1, CSNK1E, DAPK1, DST, DTX3L, EIF6, HEG1, HMGA2, HNRNPA0, ICAM1, IL6ST, ILF3, ITPRIPL2, KIFC1, MACF1, MAPK1IP1L, MICOS13,
MTREX, OGA, PALM2AKAP2, PHF3, PLEC, PLEKHA5, POU2F1, RBM26, RNF103, SASH1, SEC23A, SLC35F5, SMPD4, SUPT6H, TASOR, TENM2, TSC1, TTC28, UCHL1, USP34, VCAN, VPS72, WDR6, ZNF805
